Classical menaquinone biosynthesis pathway and structure of MenE inhibitor OSB-AMS (1)
Structure-Based Design, Synthesis, and Biological Evaluation of Non-Acyl Sulfamate Inhibitors of the Adenylate-Forming Enzyme MenE. Christopher E. Evans, et al. Biochemistry. 2019 Apr 9;58(14):1918-1930. PMC6653581, F1

Classical menaquinone biosynthesis pathway and structure of MenE inhibitor OSB-AMS (1). At least nine enzymes catalyze the formation of menaquinone from chorismate. The fifth enzyme, MenE, is an acyl-CoA synthetase that catalyzes the ATP-dependent ligation of CoA to o-succinylbenzoate (OSB) via an OSB-AMP intermediate. OSB-AMS (1) is a stable analogue of OSB-AMP in which the acyl phosphate mixed anhydride is replaced with an acyl sulfamate.

Automatic matches of the figure's words to Homo sapiens gene names (unchecked): MFAP1, ENAH
